Dextromethorphan
Canis lupus familiaris, Comparative Toxicogenomics Database, MeSH D003915

Interactions in context:
- CYP2B6 protein results in increased metabolism of Dextromethorphan (PMID 12637241)
- CYP2D15 affects the metabolism of Dextromethorphan (PMID 7786018)
